L-Fucose <=> alpha-L-Fucopyranose
KEGG reaction R13645

[Equation]
L-Fucose <=> alpha-L-Fucopyranose

[Pathways]
* Fructose and mannose metabolism (map00051)
* Metabolic pathways (map01100)
* Microbial metabolism in diverse environments (map01120)

[Comment]
* spontaneous
